Inositol 1,4,5-Trisphosphate
Mus musculus, Comparative Toxicogenomics Database, MeSH D015544

Interactions in context:
- ADRA1B protein results in increased metabolism of Inositol 1,4,5-Trisphosphate (PMID 11278430)
- CHRM1 protein affects the abundance of Inositol 1,4,5-Trisphosphate (PMID 19002953)
- Carbachol promotes the reaction [CHRM2 protein results in increased abundance of Inositol 1,4,5-Trisphosphate] (PMID 19002953)
- CHRM2 protein results in increased abundance of Inositol 1,4,5-Trisphosphate (PMID 19002953)
- otenzepad inhibits the reaction [Carbachol promotes the reaction [CHRM2 protein results in increased abundance of Inositol 1,4,5-Trisphosphate]] (PMID 19002953)

Effects on cell and tissue processes:
- Inositol 1,4,5-Trisphosphate affects calcium-mediated signaling, in Embryonic Structures (PMID 12529444)
- Inositol 1,4,5-Trisphosphate affects calcium-mediated signaling, in Oocytes (PMID 12529444)
- Inositol 1,4,5-Trisphosphate results in decreased regulation of membrane potential, in Neural Crest, Cell Line, Tumor (PMID 3494634)
